Organism: Yersinia pestis

Member: Glycerol-3-phosphate dehydrogenase [NAD(P)+], gene gpsA (YPO0068), UniProt Q8ZJM6, EC 1.1.1.94
  dihydroxyacetone phosphate + NADH + H(+) => sn-glycerol 3-phosphate + NAD(+) [RHEA:11092]
  dihydroxyacetone phosphate + NADPH + H(+) => sn-glycerol 3-phosphate + NADP(+) [RHEA:11096]
  Location: Cytoplasm
  Function: Catalyzes the reduction of the glycolytic intermediate dihydroxyacetone phosphate (DHAP) to sn-glycerol 3-phosphate (G3P), the key precursor for phospholipid synthesis.
  Evidence for the pathway: by sequence model

Pathway: glycerophospholipid metabolism (membrane lipid metabolism) in Yersinia pestis.
